Organism: Homo sapiens

Complexes listed under this subunit:
[this subunit] x2 [PDB; PDB:8gyx, PDB:8gyw]

Subunit: CEPT1